Polypeptide chain elongation in Moorella thermoacetica (strain ATCC 39073 / JCM 9320)

Class: Protein biosynthesis

Member: Elongation factor P, gene efp (Moth_1538), UniProt Q2RI92
  Location: Cytoplasm
  Function: Involved in peptide bond synthesis. Stimulates efficient translation and peptide-bond synthesis on native or reconstituted 70S ribosomes in vitro. Probably functions indirectly by altering the affinity of the ribosome for aminoacyl-tRNA, thus increasing their reactivity as acceptors for peptidyl transferase.
  Evidence for the pathway: by sequence model
